Tetrabenazine
Homo sapiens, Comparative Toxicogenomics Database, MeSH D013747

Tetrabenazine binds to protein:
- SLC18A2 (PMID 7912402)

Tetrabenazine results in decreased activity of protein:
- SLC18A2 (PMID 15475732)

Interactions in context:
- Tetrabenazine inhibits the reaction [SLC18A1 protein results in increased uptake of Serotonin] (PMID 8245983)
